Organism: Chlamydia trachomatis serovar D (strain ATCC VR-885 / DSM 19411 / UW-3/Cx)

Sub-pathway: L-seryl-tRNA(Sec) from L-serine and tRNA(Sec)
Step 1 of 1: Serine--tRNA ligase, gene serS (CT_729), UniProt O84734, EC 6.1.1.11
  tRNA(Ser) + L-serine + ATP = L-seryl-tRNA(Ser) + AMP + diphosphate + H(+) [RHEA:12292]
  tRNA(Sec) + L-serine + ATP = L-seryl-tRNA(Sec) + AMP + diphosphate + H(+) [RHEA:42580]
  Location: Cytoplasm
  Evidence for the pathway: by sequence model

Pathway: selenocysteinyl-tRNA(Sec) biosynthesis (aminoacyl-trna biosynthesis) in Chlamydia trachomatis serovar D (strain ATCC VR-885 / DSM 19411 / UW-3/Cx).
